phosphatidylserine (dioctadecanoyl, n-C18:0) (cpd23594) in ModelSEED biochemistry

formula C42H81NO10P, charge -1, mass 791.0; SMILES CCCCCCCCCCCCCCCCCC(=O)OC[C@H](COP(=O)([O-])OC[C@H]([NH3+])C(=O)[O-])OC(=O)CCCCCCCCCCCCCCCCC; InChIKey TZCPCKNHXULUIY-RGULYWFUSA-M

MetaCyc CPD-12816

Formed in:
- H2O [inside] + ATP [inside] + phosphatidylserine (dioctadecanoyl, n-C18:0) [inside] => ADP [inside] + Phosphate [inside] + H+ [inside] + phosphatidylserine (dioctadecanoyl, n-C18:0) [outside] (rxn18199, EC 3.6.3.1)
- L-Serine + CDP-1,2-dioctadecanoylglycerol <=> CMP + H+ + phosphatidylserine (dioctadecanoyl, n-C18:0) (rxn37004, EC 2.7.8.8)
- L-Serine + phosphatidylethanolamine (dioctadecanoyl, n-C18:0) <=> Aminoethanol + phosphatidylserine (dioctadecanoyl, n-C18:0) (rxn37192, EC 2.7.8.29)
Consumed in:
- H+ + phosphatidylserine (dioctadecanoyl, n-C18:0) => CO2 + phosphatidylethanolamine (dioctadecanoyl, n-C18:0) (rxn36958, EC 4.1.1.65)